One subsystem of plata_orig_xml (BioModels MODEL2408040005), a genome-scale metabolic model of an unnamed organism: 9 reactions and 1 gene.

reaction | equation | compartment | EC | gene rule | PMID
NACUP | Nicotinate [extracellular] -> Nicotinate [cytoplasm] | several | - | - | -
Pantothenate reversible transport via proton symport | H [extracellular] + R_Pantothenate [extracellular] <-> H [cytoplasm] + R_Pantothenate [cytoplasm] | several | - | PF11_0059 | -
Pyridoxamine transport via diffusion | Pyridoxamine [extracellular] <-> Pyridoxamine [cytoplasm] | several | - | - | -
Pyridoxine transport via diffusion | Pyridoxine [extracellular] <-> Pyridoxine [cytoplasm] | several | - | - | -
Pyridoxal transport via diffusion | Pyridoxal [extracellular] <-> Pyridoxal [cytoplasm] | several | - | - | -
Riboflavin transport in via proton symport | H [extracellular] + Riboflavin [extracellular] -> H [cytoplasm] + Riboflavin [cytoplasm] | several | - | - | -
Thiamine transport in via proton  antiport | H [cytoplasm] + Thiamin [extracellular] <-> H [extracellular] + Thiamin [cytoplasm] | several | - | - | -
EX nicotinamide2 | Nicotinamide [extracellular] -> Nicotinamide [cytoplasm] | several | - | - | -
EX folate2 | 6 hydroxymethyl dihydropterin [extracellular] <-> 6 hydroxymethyl dihydropterin [cytoplasm] | several | - | - | -

Subsystem: Transport cofactor